Listeria monocytogenes pathway (PW123951)

Organism: Homo sapiens
Category: Signaling

Summary
LAP from L. monocytogenes interact with human intestinal epithelial cells HSP60

Proteins
Guanine nucleotide-binding protein G(I)/G(S)/G(O) subunit gamma-12 (GNG12, Q9UBI6); Guanine nucleotide-binding protein G(s) subunit alpha isoforms short (GNAS, P63092); 5'-nucleotidase (NT5E, P21589); Histamine H2 receptor (HRH2, P25021)

Compounds and other labels in the diagram
Activation; Histamine; Inhibition

References
PMID 29606495